A KEGG ortholog group

Functional classification
  KEGG Orthology (KO) > Brite Hierarchies > Protein families: signaling and cellular processes > Transporters
  Transporters > Other transporters > Electrochemical potential-driven transporters

This ortholog is gluconate:H+ symporter, GntP family.
KEGG ortholog K03299
Symbol: TC.GNTP

Genes in model organisms
  Escherichia coli K-12 MG1655: ygbN, yjhF
  Bacillus subtilis subsp. subtilis 168: yojA, gntP
  Pseudomonas aeruginosa PAO1: PA1051, PA2322

Cross-references
  COG: COG2610
  GO: 0015128
  TC: 2.A.8
